A KEGG ortholog group

[Reactions catalysed]
Uridine + H2O <=> Uracil + D-Ribose (R01080)
Nicotinamide-beta-riboside + H2O <=> Nicotinamide + D-Ribose (R01273)
Nicotinate D-ribonucleoside + H2O <=> Nicotinate + D-Ribose (R10046)

[Pathways]
Pyrimidine metabolism (map00240)
Nicotinate and nicotinamide metabolism (map00760)
Metabolic pathways (map01100)
Nucleotide metabolism (map01232)

[Functional classification]
Enzymes > 3. Hydrolases > 3.2  Glycosylases > 3.2.2  Hydrolysing N-glycosyl compounds > 3.2.2.3  this ortholog

The ortholog described above: uridine nucleosidase
KEGG ortholog K01240
Symbol: URH1
EC: 3.2.2.3

[Genes in model organisms]
Saccharomyces cerevisiae (budding yeast): URH1
Arabidopsis thaliana (thale cress): URH2, URH1
Oryza sativa japonica (Japanese rice): 4333153, OsJ_28263, OsJ_30393

[Cross-references]
COG: COG1957
GO: 0045437

[References]
Jung B et al. Uridine-ribohydrolase is a key regulator in the uridine degradation pathway of Arabidopsis. Plant Cell 21:876-91 (2009) doi:10.1105/tpc.108.062612
